Text mining of the figure suggests these Homo sapiens genes: MYC, CALR, SP1, PROC

Paper: PMC4594188
Pathway figure: Significant signaling pathway networks in each group
